EC 3.4.22.52: calpain-1 (BRENDA) (part 3 of 6)
Reaction: broad endopeptidase specificity

Verburg, E.; Murphy, R.M.; Richard, I.; Lamb, G.D. Involvement of calpains in Ca2+-induced disruption of excitation-contraction coupling in mammalian skeletal muscle fibers (2009), Am. J. Physiol. Cell Physiol., 296, C1115-C1122.
Organisms: Homo sapiens
Substrates and products: titin + H2O -> ?
Metals and ions: Ca2+ (mu-calpain is autolytically activated at micromolar Ca2+, mice muscle fibers that are partially excitation-contraction uncoupled by exposure to 0.005 mM Ca2+ for 3 min (no ATP) show the presence of autolytic activation of a proportion of the human mu-calpain present)
Inhibitors (-): leupeptin
Function: physiological function (mu-calpain is responsible for Ca2+-induced disruption of excitation-contraction coupling)
Source tissue: erythrocyte
Names used: mu-calpain

Mani, S.K.; Balasubramanian, S.; Zavadzkas, J.A.; Jeffords, L.B.; Rivers, W.T.; Zile, M.R.; Mukherjee, R.; Spinale, F.G.; Kuppuswamy, D. Calpain inhibition preserves myocardial structure and function following myocardial infarction (2009), Am. J. Physiol. Heart Circ. Physiol., 297, H1744-H1751.
Organisms: Mus musculus
Metals and ions: Ca2+ (requires a micromolar concentration of Ca2+ for activity)
Expression: down-regulated (in mice with myocardial infarction, calpeptin treatment causes a significant decrease in micro-calpain level); up-regulated (in healthy mice, calpeptin treatment causes a significant increase in micro-calpain)
Source tissue: heart
Molecular weight: 80000 Da (SDS-PAGE)
Names used: calpain-I; micro-calpain

Supinski, G.S.; Callahan, L.A. Calpain activation contributes to endotoxin-induced diaphragmatic dysfunction (2010), Am. J. Respir. Cell Mol. Biol., 42, 80-87.
Organisms: Mus musculus
Natural substrates and products: talin + H2O -> ?
Activators (+): endotoxin (treatment with 12 mg/kg endotoxin increases diaphragm calpain activity and active calpain I protein)
Inhibitors (-): calpain inhibitor peptide III
Expression: up-regulated (treatment with 12 mg/kg endotoxin increases active calpain I protein)
Source tissue: diaphragm
Application: medicine (calpain inhibition attenuates endotoxin-induced diaphragm weakness, suggesting that such inhibitors may be a potential treatment to improve respiratory function in infected patients)
Names used: calpain I

Abell, A.D.; Jones, M.A.; Coxon, J.M.; Morton, J.D.; Aitken, S.G.; McNabb, S.B.; Lee, H.Y.; Mehrtens, J.M.; Alexander, N.A.; Stuart, B.G.; Neffe, A.T.; Bickerstaffe, R. Molecular modeling, synthesis, and biological evaluation of macrocyclic calpain inhibitors (2009), Angew. Chem. Int. Ed. Engl., 48, 1455-1458.
Organisms: Ovis aries
Inhibitors (-): (6S,9S,16R)-6-(hydroxymethyl)-9-(2-methylpropyl)-16-phenyl-2,15-dioxa-7,10,13-triazabicyclo[16.2.2]docosa-1(20),18,21-triene-8,11,14-trione; (6S,9S,16R)-9-(2-methylpropyl)-8,11,14-trioxo-16-phenyl-2,15-dioxa-7,10,13-triazabicyclo[16.2.2]docosa-1(20),18,21-triene-6-carbaldehyde (less potent inhibitor with greater than 2fold selectivity for ovine calpain 1 over calpain 2); (7S,10S,17R)-10-(2-methylpropyl)-9,12,15-trioxo-17-phenyl-2,16-dioxa-8,11,14-triazabicyclo[17.2.2]tricosa-1(21),19,22-triene-7-carbaldehyde (potent inhibitor of calpain with greater than 7fold selectivity for ovine calpain 2 over ovine calpain 1); (7S,10S,17R)-7-(hydroxymethyl)-10-(2-methylpropyl)-17-phenyl-2,16-dioxa-8,11,14-triazabicyclo[17.2.2]tricosa-1(21),19,22-triene-9,12,15-trione; (8S,11S,18R)-11-(2-methylpropyl)-10,13,16-trioxo-18-phenyl-2,17-dioxa-9,12,15-triazabicyclo[18.2.2]tetracosa-1(22),20,23-triene-8-carbaldehyde; (8S,11S,18R)-8-(hydroxymethyl)-11-(2-methylpropyl)-18-phenyl-2,17-dioxa-9,12,15-triazabicyclo[18.2.2]tetracosa-1(22),20,23-triene-10,13,16-trione; (9R,12S,19R)-12-(2-methylpropyl)-11,14,17-trioxo-19-phenyl-2,18-dioxa-7-thia-10,13,16-triazabicyclo[19.2.2]pentacosa-1(23),21,24-triene-9-carbaldehyde; (9R,12S,19R)-9-(hydroxymethyl)-12-(2-methylpropyl)-19-phenyl-2,18-dioxa-7-thia-10,13,16-triazabicyclo[19.2.2]pentacosa-1(23),21,24-triene-11,14,17-trione; leupeptin (a naturally occurring calpain inhibitor); N-[[(1R)-1-phenyl-2-(4-propoxyphenyl)ethoxy]carbonyl]glycyl-N-[(2S)-1-hydroxypentan-2-yl]-L-leucinamide; N-[[(1R)-1-phenyl-2-(4-propoxyphenyl)ethoxy]carbonyl]glycyl-N-[(2S)-1-oxopentan-2-yl]-L-leucinamide (potent inhibitor with more than 2.5fold selectivity for ovine calpain 1 over ovine calpain 2); SNJ1715
IC50: 0.00005 mM for N-[[(1R)-1-phenyl-2-(4-propoxyphenyl)ethoxy]carbonyl]glycyl-N-[(2S)-1-oxopentan-2-yl]-L-leucinamide (pH and temperature not specified in the publication); 0.00017 mM for (8S,11S,18R)-11-(2-methylpropyl)-10,13,16-trioxo-18-phenyl-2,17-dioxa-9,12,15-triazabicyclo[18.2.2]tetracosa-1(22),20,23-triene-8-carbaldehyde (pH and temperature not specified in the publication); 0.00022 mM for (7S,10S,17R)-10-(2-methylpropyl)-9,12,15-trioxo-17-phenyl-2,16-dioxa-8,11,14-triazabicyclo[17.2.2]tricosa-1(21),19,22-triene-7-carbaldehyde (pH and temperature not specified in the publication); 0.0004 mM for (6S,9S,16R)-9-(2-methylpropyl)-8,11,14-trioxo-16-phenyl-2,15-dioxa-7,10,13-triazabicyclo[16.2.2]docosa-1(20),18,21-triene-6-carbaldehyde (pH and temperature not specified in the publication); 0.00134 mM for (8S,11S,18R)-8-(hydroxymethyl)-11-(2-methylpropyl)-18-phenyl-2,17-dioxa-9,12,15-triazabicyclo[18.2.2]tetracosa-1(22),20,23-triene-10,13,16-trione (pH and temperature not specified in the publication); 0.00175 mM for (7S,10S,17R)-7-(hydroxymethyl)-10-(2-methylpropyl)-17-phenyl-2,16-dioxa-8,11,14-triazabicyclo[17.2.2]tricosa-1(21),19,22-triene-9,12,15-trione (pH and temperature not specified in the publication); 0.00315 mM for (9R,12S,19R)-12-(2-methylpropyl)-11,14,17-trioxo-19-phenyl-2,18-dioxa-7-thia-10,13,16-triazabicyclo[19.2.2]pentacosa-1(23),21,24-triene-9-carbaldehyde (pH and temperature not specified in the publication); 0.0032 mM for N-[[(1R)-1-phenyl-2-(4-propoxyphenyl)ethoxy]carbonyl]glycyl-N-[(2S)-1-hydroxypentan-2-yl]-L-leucinamide (pH and temperature not specified in the publication); 0.013 mM for (6S,9S,16R)-6-(hydroxymethyl)-9-(2-methylpropyl)-16-phenyl-2,15-dioxa-7,10,13-triazabicyclo[16.2.2]docosa-1(20),18,21-triene-8,11,14-trione (pH and temperature not specified in the publication); 0.05 mM for (9R,12S,19R)-9-(hydroxymethyl)-12-(2-methylpropyl)-19-phenyl-2,18-dioxa-7-thia-10,13,16-triazabicyclo[19.2.2]pentacosa-1(23),21,24-triene-11,14,17-trione (pH and temperature not specified in the publication)
Source tissue: lens
Names used: calpain 1; CAPN1

Aviles, C.; Azor, P.J.; Pannier, L.; Hamill, R.M.; Membrillo, A.; Molina, A. New single nucleotide polymorphisms in the mu-calpain gene in Spanish maternal beef breeds (2009), Anim. Biotechnol., 20, 161-164.
Organisms: Bos taurus
Protein: CAPN1 (C6ERB9), CAPN1 (C6ERC0), CAPN1 (C6ERC1) (CAPN1 (C6ERB9): fragment; Spanish maternal beef breeds Retinta, Morucha, and Avilena Negra-Iberica; CAPN1 (C6ERC0): fragment; Spanish maternal beef breeds Retinta, Morucha, and Avilena Negra-Iberica; CAPN1 (C6ERC1): fragment; Spanish maternal beef breeds Retinta, Morucha, and Avilena Negra-Iberica)
Function: physiological function (mu-calpain plays an important role in the postmortem tenderization process of meat)
Source tissue: skeletal muscle
Variants: the mu-calpain single nucleotide polymorphisms C80T, C302G, G310A, C445T, and A524C are associated with tenderness in beef cattle
Names used: CAPN1; mu-calpain

Kar, P.; Samanta, K.; Shaikh, S.; Chowdhury, A.; Chakraborti, T.; Chakraborti, S. Mitochondrial calpain system: an overview (2010), Arch. Biochem. Biophys., 495, 1-7.
Organisms: Rattus norvegicus
Natural substrates and products: mature apoptosis-inducing factor (62 kDa) + H2O -> cleaved apoptosis-inducing factor (57 kDa) + ? (cleaved by the mitochondrial mu-calpain near its N-terminus); mitochondrial major Ca2+ extruding pathway Na+/Ca2+ exchanger + H2O -> ? (cleaved by the mitochondrial mu-calpain)
Substrates and products: mitochondrial mu-calpain associates with ERp57, whereas, cytosolic mu-calpain does not associate with ERp57
Metals and ions: Ca2+ (the enzyme is Ca2+-dependent)
Inhibitors (-): calpastatin (mitochondrial mu-calpain is tightly regulated by its endogenous inhibitor calpastatin)
Function: physiological function (mitochondrial mu-calpain is an initiator of the apoptosis-inducing factor-induced cell death signaling pathway. Mitochondrial calpain plays important roles both in caspase-dependent and -independent pathways in cell death phenomena. Mu-calpain can act as a direct activator of apoptosis-inducing factor release in neuronal cultures challenged with oxygen-glucose deprivation)
Expression: up-regulated (mu-calpain is activated in neurons after ischemia)
Localisation: cytosol (neuronal cytosol); mitochondrion (mu-calpain, including both the large and small subunits is present in the mitochondrial intermembrane space)
Source tissue: liver; neuron; smooth muscle
Names used: calpain 1; mu-calpain

Matsunaga, T.; Yamamoto, G.; Tachikawa, T. Expression of typical calpains in mouse molar (2009), Arch. Oral Biol., 54, 885-892.
Organisms: Mus musculus
Metals and ions: Ca2+ (calpain1 is a calcium ion-dependent cysteine protease)
Inhibitors (-): calpastatin
Expression: up-regulated (calpain1 mRNA is increased in the all enamel epithelia between embryonic day 18 and postnatal day 1, calpastatin mRNA expression increases in the ameloblasts from postnatal days 1 to 7)
Source tissue: ameloblast; dental lamina; dentin; enamel epithelium; molaris (first molar of foetal ICR mice from embryonic day 14 to postnatal day 7); odontoblast; oral epithelium; stellate reticulum; stratum intermedium
Names used: calpain1; CAPN1

Sergeev, I.N. 1,25-Dihydroxyvitamin D3 induces Ca2+-mediated apoptosis in adipocytes via activation of calpain and caspase-12 (2009), Biochem. Biophys. Res. Commun., 384, 18-21.
Organisms: Homo sapiens
Substrates and products: tert-butyloxycarbonyl-L-Leu-L-Met-7-amido-4-chloromethylcoumarin + H2O -> tert-butyloxycarbonyl-L-Leu-L-Met + 7-amino-4-chloromethylcoumarin
Metals and ions: Ca2+ (activates)
Function: physiological function (calpain activation precedes caspase-12 activation in the Ca2+-mediated apoptotic cascade and, thus, may be necessary for caspase-12 activation)
Source tissue: 3T3-L1 cell; adipocyte
Names used: mu-calpain

Hayakawa, M.; Hayakawa, H.; Matsuyama, Y.; Tamemoto, H.; Okazaki, H.; Tominaga, S. Mature interleukin-33 is produced by calpain-mediated cleavage in vivo (2009), Biochem. Biophys. Res. Commun., 387, 218-222.
Organisms: Homo sapiens
Substrates and products: pro-interleukin-33 + H2O -> interleukin-33 + ?
Inhibitors (-): A23187; acetyl-Leu-Leu-Nle-CHO; calpain inhibitor III; calpeptin; EGTA; ionomycin
Source tissue: AGS cell; colonic adenocarcinoma cell; CW-2 cell; gastric adenocarcinoma cell; HUVEC cell; umbilical vein endothelial cell
Names used: calpain 1

Sahara, S.; Yamashima, T. Calpain-mediated Hsp70.1 cleavage in hippocampal CA1 neuronal death (2010), Biochem. Biophys. Res. Commun., 393, 806-811.
Organisms: Macaca fuscata
Substrates and products: Hsp70.1 + H2O -> ? (Hsp70.1 in the CA-1 tissue is an in-vivo substrate of activated mu-calpain, carbonylated Hsp70.1 in the CA-1 tissue by artificial oxidative stressors such as hydroxynonenal or hydrogen peroxide is much more vulnerable to the calpain cleavage)
Metals and ions: Ca2+ (activates at 1.0 mM)
Localisation: lysosomal membrane
Source tissue: cornu ammonis; cornu ammonis (area 1); neuron
Names used: mu-calpain

Jiao, W.; McDonald, D.Q.; Coxon, J.M.; Parker, E.J. Molecular modeling studies of peptide inhibitors highlight the importance of conformational prearrangement for inhibition of calpain (2010), Biochemistry, 49, 5533-5539.
Organisms: Homo sapiens
Metals and ions: Ca2+ (requires a micromolar concentration of calcium ions)
Inhibitors (-): CP1B peptide (a 20-mer peptide truncated from region B of calpastatin inhibitory domain 1, 1000fold more selective for mu-calpain than cathepsin L)
Ki: 0.000026 mM for CP1B peptide (pH and temperature not specified in the publication)
Names used: calpain 1; mu-calpain

Zhang, P.; Sridharan, D.M.; Lambert, M.W. Knockdown of micro-calpain in Fanconi Anemia, FA-A, cells by siRNA restores alphaII spectrin levels and corrects chromosomal instability and defective DNA interstrand cross-link repair (2010), Biochemistry, 49, 5570-5581.
Organisms: Homo sapiens
Natural substrates and products: alphaII-spectrin + H2O -> ? (Fanconi anemia proteins play an important role in maintaining the stability of alphaII-spectrin in the cell by regulating its cleavage by mu-calpain)
Inhibitors (-): FANCA and FANCG proteins bind directly to mu-calpain, this binding may lead to inhibition of mu-calpain activity in normal cells
Function: malfunction (knocking down mu-calpain by siRNA in FA-A cells restores levels of alphaII-spectrin to normal and reverses a number of the cellular deficiencies in these cells. siRNA knockdown of mu-Calpain in FA-A cells leads to increased cell viability and formation of nuclear foci after damage with a DNA interstrand cross-linking agent)
Expression: up-regulated (calpain 1 activity is increased 2.5fold in FA-A, FA-D2, and FA-F cells as compared to normal cells and 3.5fold in FA-C and FA-G cells compared to normal cells)
Localisation: nucleus
Source tissue: Fanconi anemia disease specific cell type; Fanconi anemia lymphoid cell line; Fanconi anemia-A cell; Fanconi anemia-C cell; Fanconi anemia-D2 cell; Fanconi anemia-F cell; Fanconi anemia-G cell; GM-3299 cell
Names used: calpain 1; micro-calpain; mu-calpain

Ozaki, T.; Yamashita, T.; Ishiguro, S. Mitochondrial m-calpain plays a role in the release of truncated apoptosis-inducing factor from the mitochondria (2009), Biochim. Biophys. Acta, 1793, 1848-1859.
Organisms: Rattus norvegicus
Natural substrates and products: apoptosis-inducing factor + H2O -> truncated apoptosis-inducing factor + ?
Metals and ions: Ca2+ (micromolar (0.005-0.05 mM) Ca2+ concentrations are required for activation in vitro)
Inhibitors (-): calpastatin; PD150606
Localisation: cytosol
Source tissue: erythrocyte; liver
Subunits: heterodimer (1 * 80000 + 1 * 30000, SDS-PAGE)
Molecular weight: 30000 Da (1 * 80000 + 1 * 30000, SDS-PAGE); 80000 Da (1 * 80000 + 1 * 30000, SDS-PAGE)
Names used: mu-calpain

Mellgren, R.L.; Miyake, K.; Kramerova, I.; Spencer, M.J.; Bourg, N.; Bartoli, M.; Richard, I.; Greer, P.A.; McNeil, P.L. Calcium-dependent plasma membrane repair requires m- or mu-calpain, but not calpain-3, the proteasome, or caspases (2009), Biochim. Biophys. Acta, 1793, 1886-1893.
Organisms: Homo sapiens
Function: physiological function (calcium-dependent plasma membrane repair requires mu-calpain)
Names used: mu-calpain

Kelly, J.C.; Cuerrier, D.; Graham, L.A.; Campbell, R.L.; Davies, P.L. Profiling of calpain activity with a series of FRET-based substrates (2009), Biochim. Biophys. Acta, 1794, 1505-1509.
Organisms: Homo sapiens
Natural substrates and products: integrin + H2O -> ?; MAP2 + H2O -> ?; spectrin + H2O -> ?; talin + H2O -> ?; tau protein + H2O -> ?; vimentin + H2O -> ?
Substrates and products: (EDANS)-EALFAERK-(DABCYL) + H2O -> (EDANS)-EA + LFAERK-(DABCYL) (about 30% cleavage preference); (EDANS)-EPLFAARK-(DABCYL) + H2O -> (EDANS)-EPLFA + ARK-(DABCYL) (the sequence PLFAAR is an even better substrate for the calpain 1 protease core than PLFAER, 100% cleavage preference); (EDANS)-EPLFAERK-(DABCYL) + H2O -> (EDANS)-EPLFA + ERK-(DABCYL) (about 40% cleavage preference); (EDANS)-EPLFGERK-(DABCYL) + H2O -> (EDANS)-EPLF + GERK-(DABCYL) (less than 20% cleavage preference); (EDANS)-EPLFMERK-(DABCYL) + H2O -> (EDANS)-EPLF + MERK-(DABCYL) (the peptide sequence PLFMER is rapidly cleaved by the calpain 1 core at the F-M bond with about 45% cleavage preference); (EDANS)-EPAFAERK-(DABCYL), (EDANS)-EPLAAERK-(DABCYL), and (EDANS)-EPLFAEAK-(DABCYL) are very weak substrates for calpain 1 core
Names used: calpain 1; mu-calpain; muI-II (calpain 1 protease core)

Goncalves, I.; Nitulescu, M.; Saido, T.; Dias, N.; Pedro, L.; e Fernandes, J.; Ares, M.; Poern-Ares, I. Activation of calpain-1 in human carotid artery atherosclerotic lesions (2009), BMC Cardiovasc. Disord., 9, 26.
Organisms: Homo sapiens
Substrates and products: alpha-fodrin + H2O -> ?
Function: physiological function (calpain-I activity colocalizes with apoptotic cell death)
Expression: up-regulated (calpain-I is activated in human carotid plaques)
Source tissue: carotid atherosclerotic plaque
Subunits: dimer (1 * 80000 + x * ?, SDS-PAGE)
Molecular weight: 80000 Da (1 * 80000 + x * ?, SDS-PAGE)
Names used: calpain-I

Levesque, S.; Wilson, B.; Gregoria, V.; Thorpe, L.B.; Dallas, S.; Polikov, V.S.; Hong, J.S.; Block, M.L. Reactive microgliosis: extracellular micro-calpain and microglia-mediated dopaminergic neurotoxicity (2010), Brain, 133, 808-821.
Organisms: Rattus norvegicus
Metals and ions: Ca2+ (dependent on)
Function: physiological function (micro-calpain is a key signal released from 1-methyl-4-phenylpyridinium-damaged neurons, causing selective dopaminergic neuron death through activation of microglial NADPH oxidase and superoxide production. Extracellular micro-calpain activates microglia)
Localisation: cytosol
Source tissue: N-27 cell
Names used: micro-calpain

Li, Y.; Gong, Z.H.; Sheng, L.; Gong, Y.T.; Tan, X.Y.; Li, W.M.; Dong, D.L.; Yang, B.F.; Fu, S.B.; Xue, H.J. Anti-apoptotic effects of a calpain inhibitor on cardiomyocytes in a canine rapid atrial fibrillation model (2009), Cardiovasc. Drugs Ther., 23, 361-368.
Organisms: Canis lupus familiaris
Inhibitors (-): N-acetyl-L-Leu-L-Leu-L-Met
Expression: down-regulated (in comparison to the sham operation group, the activity of calpain I is 1.1fold decreased in the calpain inhibitor group (N-acetyl-L-Leu-L-Leu-L-Met (1.0 mg/kg/day))); up-regulated (in comparison to the sham operation group, the activity of calpain I is significantly increased (2.3fold) in the control atrial fibrillation group)
Source tissue: cardiomyocyte
Names used: calpain I

Li, X.; Li, Y.; Shan, L.; Shen, E.; Chen, R.; Peng, T. Over-expression of calpastatin inhibits calpain activation and attenuates myocardial dysfunction during endotoxaemia (2009), Cardiovasc. Res., 83, 72-79.
Organisms: Rattus norvegicus
Inhibitors (-): calpastatin (highly specific inhibitor of calpain-1 and calpain-2)
Function: physiological function (gp91phox-NADPH oxidase-mediated calpain-1 activation induces caspase-3 activation and tumour necrosis factor-alpha expression in cardiomyocytes during lipopolysaccaride stimulation)
Source tissue: cardiomyocyte
Names used: calpain-1 (micro-form)

Li, Y.; Li, Y.; Feng, Q.; Arnold, M.; Peng, T. Calpain activation contributes to hyperglycaemia-induced apoptosis in cardiomyocytes (2009), Cardiovasc. Res., 84, 100-110.
Organisms: Rattus norvegicus
Substrates and products: N-succinyl-LLVY-7-amido-4-methylcoumarin + H2O -> N-succinyl-LLVY + 7-amino-4-methylcoumarin
Inhibitors (-): calpain inhibitor-III; calpastatin; PD150606
Function: physiological function (calpain-1 activation induces apoptosis through down-regulation of the Na+/K+ ATPase activity in high glucose-stimulated cardiomyocytes and in vivo hyperglycaemic hearts. High glucose-induced calpain-1 activation is mediated through the NADPH oxidase-dependent pathway and associated with activation of L-type calcium channels and ryanodine receptors)
Expression: up-regulated (high glucose (33 mM) induces calpain-1 activation in cardiomyocytes. Gp91phox-NADPH oxidase contributes to calpain-1 activation in high glucose-induced cardiomyocytes)
Source tissue: cardiomyocyte
Application: medicine (calpain-1 activation is important in the development of diabetic cardiomyopathy and thus represents a potential therapeutic target for diabetic heart diseases)

Miyazaki, T.; Honda, K.; Ohata, H. m-Calpain antagonizes RhoA overactivation and endothelial barrier dysfunction under disturbed shear conditions (2010), Cardiovasc. Res., 85, 530-541.
Organisms: Mus musculus
Metals and ions: Ca2+ (the enzyme requires micromolar levels of Ca2+ for half-maximal activation)
Inhibitors (-): acetyl-Leu-Leu-Nle-CHO (a calpain inhibitor)
Expression: mu-calpain expression levels are unchanged by laminar shear flow or disturbed shear flow stimulus
Source tissue: aorta; endothelial cell
Names used: mu-calpain

Blachford, C.; Celic, A.; Petri, E.T.; Ehrlich, B.E. Discrete proteolysis of neuronal calcium sensor-1 (NCS-1) by mu-calpain disrupts calcium binding (2009), Cell Calcium, 46, 257-262.
Organisms: Homo sapiens
Natural substrates and products: mu-calpain prefers Leu, Val or Ile at the P2 position and Lys, Tyr, Arg, or Met at the P1 position
Substrates and products: neuronal calcium sensor-1 + H2O -> ? (mu-calpain cleavage of neuronal calcium sensor-1 occurs within an N-terminal pseudoEF-hand domain (at Lys36), which is unable to bind Ca2+)
Source tissue: erythrocyte
Names used: mu-calpain

Dean, P.; Muehlen, S.; Quitard, S.; Kenny, B. The bacterial effectors EspG and EspG2 induce a destructive calpain activity that is kept in check by the co-delivered Tir effector (2010), Cell. Microbiol., 12, 1308-1321.
Organisms: Homo sapiens
Substrates and products: N-succinyl-LLVY-7-amido-4-methylcoumarin + H2O -> N-succinyl-LLVY + 7-amino-4-methylcoumarin
Metals and ions: Ca2+ (required)
Inhibitors (-): calpain inhibitor III; calpeptin
Expression: up-regulated (although the levels of the calpain I isoform are higher in the soluble and insoluble fractions of tir- and wild type enteropathogenic Escherichia coli (E2348/69 O127:H6)-infected cells, their levels are not significantly different to the TTSS-negative control)
Source tissue: Caco-2/TC7 cell
Names used: calpain I

Murphy, R.M. Calpains, skeletal muscle function and exercise (2010), Clin. Exp. Pharmacol. Physiol., 37, 385-391.
Organisms: Homo sapiens, Rattus norvegicus
Natural substrates and products: alpha-actinin + H2O -> ? [Homo sapiens, Rattus norvegicus]; desmin + H2O -> ? [Homo sapiens, Rattus norvegicus]; fodrin + H2O -> ? [Homo sapiens, Rattus norvegicus]; spectrin + H2O -> ? [Homo sapiens, Rattus norvegicus]; titin + H2O -> ? [Homo sapiens, Rattus norvegicus]; troponin complex + H2O -> ? [Homo sapiens, Rattus norvegicus]
Metals and ions: Ca2+ (dependent on (0.002-0.02 mM). At resting [Ca2+], mu-calpain is present predominantly in its full-length, unautolysed/unactivated forms. Once activated, mu-calpain appears in its autolysed form. Endogenously expressed mu-calpain is activated within a physiological [Ca2+] range in a Ca2+- and time-dependent manner. Autolysed mu-calpain isoforms have a greater Ca2+ sensitivity than the full-length 80000 Da isoform) [Homo sapiens, Rattus norvegicus]
Function: physiological function (mu-calpain plays a role in membrane repair and a protective role in skeletal muscle) [Homo sapiens, Rattus norvegicus]
Expression: mu-calpain is not activated immediately following sprint, endurance or eccentric exercise. mu-Calpain is not activated 24 h after a single bout of eccentric exercise [Homo sapiens, Rattus norvegicus]
Source tissue: skeletal muscle (in skeletal muscle, mu-calpain is a freely diffusible protein) [Homo sapiens, Rattus norvegicus]
Molecular weight: 80000 Da (full-length isoform) [Homo sapiens, Rattus norvegicus]
Names used: mu-calpain [Homo sapiens, Rattus norvegicus]

Li, Z.; Cao, B.; Zhao, B.; Yang, X.; Fan, M.Z.; Yang, J. Decreased expression of calpain and calpastatin mRNA during development is highly correlated with muscle protein accumulation in neonatal pigs (2009), Comp. Biochem. Physiol. A, 152, 498-503.
Organisms: Sus scrofa
Protein: CAPN1 (P35750) (calpain 1 catalytic subunit)
Substrates and products: casein + H2O -> ?
Inhibitors (-): calpastatin
Function: physiological function (dramatic muscle growth during the neonatal period may be partially controlled by down-regulated calpain-calpastatin system)
Expression: down-regulated (the steady-state mRNA level of calpain 1A decreases by 2-4fold at the age of 4 to 6 days compared to 1-day-old piglets. Expressions of calpain 1A is negatively correlated with birth weight and fractional rate of growth, decreased levels of calpain 1A expressions over development in neonatal pigs are associated with high protein accumulations)
Source tissue: muscle
Names used: calpain 1A (calpain 1 catalytic subunit)

Pietsch, M.; Chua, K.C.; Abell, A.D. Calpains: attractive targets for the development of synthetic inhibitors (2010), Curr. Top. Med. Chem., 10, 270-293.
Organisms: Homo sapiens
Substrates and products: (4-(4-dimethylaminophenylazo)benzoyl)-TPLKSPPPSPR-(5[(2-aminoethyl)amino]naphthalene-1-sulfonic acid) + H2O -> (4-(4-dimethylaminophenylazo)benzoyl)-TPLK + SPPPSPR-(5[(2-aminoethyl)amino]naphthalene-1-sulfonic acid); (5(6)-carboxyfluorescin)-GGGQLYGG-(Nbeta-(2,4-dinitrophenyl)-L-2,3-diaminopropionyl)-RRK-(5- and 6-carboxytetramethylrhodamine)-OH + H2O -> (5(6)-carboxyfluorescin)-GGGQLY + GG-(Nbeta-(2,4-dinitrophenyl)-L-2,3-diaminopropionyl)-RRK-(5- and 6-carboxytetramethylrhodamine)-OH; 2-aminobenzoyl-EVYGMMY(3-NO2)-OH + H2O -> 2-aminobenzoyl-EVY + GMMY(3-NO2)-OH; 4,4-difluoro-5,7-dimethyl-4-bora-31,4a-diaza-s-indacene-3-propioyl-labeled casein + H2O -> ?; 5-([4,6-dichlorotriazin-2-yl]amino)fluorescin-labeled microtubule-associated protein 2 + H2O -> ?; 7-methoxycoumarin-4-acetyl-GGGNIFGG-(Nbeta-(2,4-dinitrophenyl)-L-2,3-diaminopropionyl)-KK-OH + H2O -> 7-methoxycoumarin-4-acetyl-GGGNIF + GG-(Nbeta-(2,4-dinitrophenyl)-L-2,3-diaminopropionyl)-KK-OH; 7-methoxycoumarin-4-acetyl-GGGNIYGG-(Nbeta-(2,4-dinitrophenyl)-L-2,3-diaminopropionyl)-KK-OH + H2O -> 7-methoxycoumarin-4-acetyl-GGGNIY + GG-(Nbeta-(2,4-dinitrophenyl)-L-2,3-diaminopropionyl)-KK-OH; 7-methoxycoumarin-4-acetyl-GGGNLFGG-(Nbeta-(2,4-dinitrophenyl)-L-2,3-diaminopropionyl)-KK-OH + H2O -> 7-methoxycoumarin-4-acetyl-GGGNLF + GG-(Nbeta-(2,4-dinitrophenyl)-L-2,3-diaminopropionyl)-KK-OH; 7-methoxycoumarin-4-acetyl-GGGNLYGG-(Nbeta-(2,4-dinitrophenyl)-L-2,3-diaminopropionyl)-KK-OH + H2O -> 7-methoxycoumarin-4-acetyl-GGGNLY + GG-(Nbeta-(2,4-dinitrophenyl)-L-2,3-diaminopropionyl)-KK-OH; 7-methoxycoumarin-4-acetyl-GGGQIFGG-(Nbeta-(2,4-dinitrophenyl)-L-2,3-diaminopropionyl)-KK-OH + H2O -> 7-methoxycoumarin-4-acetyl-GGGQIF + GG-(Nbeta-(2,4-dinitrophenyl)-L-2,3-diaminopropionyl)-KK-OH; 7-methoxycoumarin-4-acetyl-GGGQLFGG-(Nbeta-(2,4-dinitrophenyl)-L-2,3-diaminopropionyl)-KK-OH + H2O -> 7-methoxycoumarin-4-acetyl-GGGQLF + GG-(Nbeta-(2,4-dinitrophenyl)-L-2,3-diaminopropionyl)-KK-OH; 7-methoxycoumarin-4-acetyl-GGGQLYGG-(Nbeta-(2,4-dinitrophenyl)-L-2,3-diaminopropionyl)-KK-OH + H2O -> 7-methoxycoumarin-4-acetyl-GGGQLY + GG-(Nbeta-(2,4-dinitrophenyl)-L-2,3-diaminopropionyl)-KK-OH; casein + H2O -> ?; fluorescin thiocarbamoyl-labeled casein + H2O -> ?; fodrin + H2O -> ?; K-(5(6)-carboxyfluorescein)-EVYGMMK(4-(4-dimethylaminophenylazo)benzoyl)-OH + H2O -> K-(5(6)-carboxyfluorescein)-EVY + GMMK(4-(4-dimethylaminophenylazo)benzoyl)-OH; N-benzyloxycarbonyl-L-Leu-L-Arg-4-methoxy-2-naphthylamide + H2O -> N-benzyloxycarbonyl-L-Leu-L-Arg + 4-methoxy-2-naphthylamine; N-benzyloxycarbonyl-L-Leu-L-Arg-7-amido-4-methylcoumarin + H2O -> N-benzyloxycarbonyl-L-Leu-L-Arg + 7-amino-4-methylcoumarin; N-benzyloxycarbonyl-L-Leu-L-Arg-7-amido-4-trifluoromethylcoumarin + H2O -> N-benzyloxycarbonyl-L-Leu-L-Arg + 7-amino-4-trifluoromethylcoumarin; succinyl-bovine serum albumin + H2O -> ?; succinyl-casein + H2O -> ?; succinyl-insulin B + H2O -> ?; succinyl-L-Leu-L-Leu-L-Val-7-amido-4-methylcoumarin + H2O -> succinyl-L-Leu-L-Leu-L-Val + 7-amino-4-methylcoumarin; succinyl-L-Leu-L-Leu-L-Val-L-Tyr-7-amido-4-methylcoumarin + H2O -> succinyl-L-Leu-L-Leu-L-Val-L-Tyr + 7-amino-4-methylcoumarin; succinyl-L-Leu-L-Met-7-amido-4-methylcoumarin + H2O -> succinyl-L-Leu-L-Met + 7-amino-4-methylcoumarin; succinyl-L-Leu-L-Tyr-4-methoxy-2-naphthylamide + H2O -> succinyl-L-Leu-L-Tyr + 4-methoxy-2-naphthylamine; succinyl-L-Leu-L-Tyr-7-amido-4-methylcoumarin + H2O -> succinyl-L-Leu-L-Tyr + 7-amino-4-methylcoumarin; succinyl-protamine + H2O -> ?; tert-butyloxycarbonyl-L-Leu-L-Met-7-amido-4-methylcoumarin + H2O -> tert-butyloxycarbonyl-L-Leu-L-Met + 7-amino-4-methylcoumarin; tert-butyloxycarbonyl-L-Val-L-Leu-L-Lys-7-amido-4-methylcoumarin + H2O -> tert-butyloxycarbonyl-L-Val-L-Leu-L-Lys + 7-amino-4-methylcoumarin
Metals and ions: Ca2+ (required for activity)
Inhibitors (-): (-)-epicatechin 5-gallate; (2S)-2-[[(4-fluorophenyl)sulfonyl]amino]-N-[(3S)-2-hydroxytetrahydrofuran-3-yl]-3-methylbutanamide; (2S,5S)-5-benzyl-6-hydroxy-2-(2-methylpropyl)morpholin-3-one (SNJ-1757); (3S)-2-hydroxytetrahydrofuran-3-yl N-[(10H-phenothiazin-2-yloxy)acetyl]-L-threonyl-L-leucinate; (3S)-2-hydroxytetrahydrofuran-3-yl N-[(2S)-2-[[(10H-phenothiazin-2-yloxy)acetyl]amino]butanoyl]-L-leucinate; (3S)-3-[[N-(10H-phenothiazin-2-ylcarbonyl)-L-norvalyl]amino]tetrahydrofuran-2-yl acetate (BN-82270); (4S)-3-[(4-methylphenyl)sulfonyl]-N-(1-oxo-3-phenylpropan-2-yl)-1,3-thiazolidine-4-carboxamide; (7S,10S,13S,26S)-13,26-dibenzyl-7-methyl-10-(propan-2-yl)-5,7,8,10,11,13,14,25,26,28-decahydrotetrabenzo[k,m,t,v][1,4,7,10,15,18]hexaazacyclotetracosine-6,9,12,15,24,27-hexone; 1-(2-chloro-4-hydroxyphenyl)-4-oxo-7-(pyridin-4-yl)-1,4-dihydroquinoline-3-carboxamide; 1-[(4-methylphenyl)sulfonyl]-N-(1-oxo-3-phenylpropan-2-yl)-D-prolinamide; 2-methyl-N-[(2S)-1-oxo-3-phenylpropan-2-yl]-7,8-dihydro-2H-[1,4]dioxino[2,3-g][1,2]benzothiazine-3-carboxamide 1,1-dioxide; 3-([4-[2-(methoxymethoxy)phenyl]-4-oxobutanoyl]amino)-2-oxo-4-phenylbutanamide (reversible inhibitor); 3-([N-[(benzyloxy)carbonyl]-L-leucyl]amino)-2-oxo-4-phenylbutanoic acid (reversible inhibitor); 3-acetyl-8-chloro-2-[(2,4-dibromophenyl)amino]-5-methylquinolin-4(1H)-one; 4-(4-bromophenyl)-3-([N-[5-(1,2-dithiolan-3-yl)pentanoyl]-L-leucyl]amino)-2-oxobutanoic acid (reversible inhibitor); 5-azanylidyne-N-[[(2S,3S)-3-(ethoxycarbonyl)oxiran-2-yl]carbonyl]-L-norvalyl-L-arginyl-L-tryptophanamide (irreversible inhibitor); 5-formyl-N-[(2S)-3-methyl-1-[[(2S)-4-methyl-1-oxopentan-2-yl]amino]-1-oxobutan-2-yl]-1H-pyrrole-2-carboxamide (CAT0059); 5-formyl-N-[(2S)-3-methyl-1-[[(2S)-4-methyl-1-oxopentan-2-yl]amino]-1-oxobutan-2-yl]furan-2-carboxamide; 5-formyl-N-[(2S)-3-methyl-1-[[(2S)-4-methyl-1-oxopentan-2-yl]amino]-1-oxobutan-2-yl]thiophene-2-carboxamide; acetyl-DPMSSTYIEE-betaAla-GKREVTIPPKYRELLA-NH2; acetyl-DPMSSTYIEELGKREVT-betaAla-PPKYRELLA-NH2; acetyl-DPMSSTYIEELGKREVTIPPKYRELLA-NH2 (CP1B peptide); acetyl-RRMKWKKDPMSSTYIEELGKREVTIPPKYRELLA-NH2; acetyl-SSTTYIEELGKREVTIPPKYR-NH2; acetyl-TYIEELGKREVTIPPKYR-NH2; AK-275 (reversible inhibitor); AK-295 (reversible inhibitor); AK-295-D1 (reversible inhibitor); AK-295-D2 (reversible inhibitor); ALLM (reversible inhibitor); ALLN (reversible inhibitor); benzyl [(6S,9S,12S)-6-formyl-9-(2-methylpropyl)-8,11-dioxo-2-oxa-7,10-diazabicyclo[12.2.2]octadeca-1(16),14,17-trien-12-yl]carbamate; benzyl [(7S,10S,13S)-7-formyl-10-(2-methylpropyl)-9,12-dioxo-2-oxa-8,11-diazabicyclo[13.2.2]nonadeca-1(17),15,18-trien-13-yl]carbamate (CAT811); benzyl [(8S,11S,14S)-8-formyl-11-(2-methylpropyl)-10,13-dioxo-2-oxa-9,12-diazabicyclo[14.2.2]icosa-1(18),16,19-trien-14-yl]carbamate; calpastatin; calpeptin (reversible inhibitor); dimethyl (2S,2'S)-2,2'-[biphenyl-2,2'-diylbis(carbonylimino)]bis(3-phenylpropanoate); E-64 (irreversible inhibitor); E-64c (irreversible inhibitor); E-64d (irreversible inhibitor); Ep-460 (irreversible inhibitor); ethyl 3-([N-[(benzyloxy)carbonyl]-L-leucyl]amino)-2-oxo-4-phenylbutanoate (reversible inhibitor); ethyl 4-(4-bromophenyl)-3-([N-[5-(1,2-dithiolan-3-yl)pentanoyl]-L-leucyl]amino)-2-oxobutanoate (reversible inhibitor); leupeptin (reversible inhibitor); MDL-28170 (reversible inhibitor); methyl N-[[2'-([(2S)-1-[(2'-aminobiphenyl-2-yl)amino]-1-oxo-3-phenylpropan-2-yl]carbamoyl)biphenyl-2-yl]carbonyl]-L-phenylalanyl-L-valinate; N-(4-amino-3,4-dioxo-1-phenylbutan-2-yl)-1-(1-benzothiophen-2-ylcarbonyl)piperidine-4-carboxamide (reversible inhibitor); N-(4-amino-3,4-dioxo-1-phenylbutan-2-yl)-2-[(E)-2-[4-[(diethylamino)methyl]phenyl]ethenyl]benzamide (reversible inhibitor); N-(4-amino-3,4-dioxo-1-phenylbutan-2-yl)-3-methyl-4-oxo-1,4-dihydroquinoline-2-carboxamide (reversible inhibitor); N-(4-amino-3,4-dioxo-1-phenylbutan-2-yl)-3-methyl-4-oxo-4H-chromene-2-carboxamide (reversible inhibitor); N-(4-amino-3,4-dioxo-1-phenylbutan-2-yl)-4-methyl-6-methylidene-1,6-dihydropyridine-3-carboxamide (reversible inhibitor)
Inhibitors (-): N-[(2S)-1-oxo-3-phenylpropan-2-yl]-7,8-dihydro-2H-[1,4]dioxino[2,3-g][1,2,4]benzothiadiazine-3-carboxamide 1,1-dioxide; N-[(2S)-1-[[(3S)-2-hydroxytetrahydrofuran-3-yl]amino]-1-oxopentan-2-yl]-10H-phenothiazine-2-carboxamide (BN-82204); N-[(2S)-3,4-dioxo-1-phenyl-4-([3-[(phenylsulfonyl)amino]propyl]amino)butan-2-yl]-2-ethyl-3,4,7,8-tetrahydro-2H-[1,4]dioxino[2,3-g][1,2]benzothiazine-3-carboxamide 1,1-dioxide (reversible inhibitor); N-[(2S)-4-(2-benzylhydrazinyl)-3,4-dioxo-1-phenylbutan-2-yl]-N2-[(benzyloxy)carbonyl]-L-leucinamide (reversible inhibitor); N-[(2S)-4-(butylamino)-3,4-dioxo-1-phenylbutan-2-yl]-2-ethyl-3,4,7,8-tetrahydro-2H-[1,4]dioxino[2,3-g][1,2]benzothiazine-3-carboxamide 1,1-dioxide (reversible inhibitor); N-[(benzyloxy)carbonyl]-L-leucyl-N-[(2S)-4-fluoro-1-(4-hydroxyphenyl)-3-oxobutan-2-yl]-L-leucinamide (irreversible inhibitor); N-[1-(4-bromophenyl)-4-(ethylamino)-3,4-dioxobutan-2-yl]-N2-[5-(1,2-dithiolan-3-yl)pentanoyl]-L-leucinamide (reversible inhibitor); N-[[(2R,3R)-3-(ethoxycarbonyl)oxiran-2-yl]carbonyl]-L-histidyl-L-arginyl-L-tryptophanamide (irreversible inhibitor); N2-[(2S)-2-([[(2R,3R)-3-(ethoxycarbonyl)oxiran-2-yl]carbonyl]amino)pent-4-enoyl]-L-arginyl-L-tryptophanamide (irreversible inhibitor); N2-[(benzyloxy)carbonyl]-N-[4-(ethylamino)-3,4-dioxo-1-phenylbutan-2-yl]-L-leucinamide (reversible inhibitor); PCP1B peptide; PD-150606; PD-151746; penetratin; penicillide; SJA-6017 (reversible inhibitor); SNJ-1715 (reversible inhibitor); SNJ-1945 (reversible inhibitor); ZLLY-CH2F (irreversible inhibitor)
Ki: 0.00000018 mM for penetratin (pH and temperature not specified in the publication); 0.00000019 mM for acetyl-RRMKWKKDPMSSTYIEELGKREVTIPPKYRELLA-NH2 (pH and temperature not specified in the publication); 0.0000002 mM for acetyl-DPMSSTYIEELGKREVTIPPKYRELLA-NH2 (pH and temperature not specified in the publication); 0.0000005 mM for PCP1B peptide (pH and temperature not specified in the publication); 0.0000047 mM for N-[(2S)-4-(2-benzylhydrazinyl)-3,4-dioxo-1-phenylbutan-2-yl]-N2-[(benzyloxy)carbonyl]-L-leucinamide (pH and temperature not specified in the publication); 0.0000085 mM for 3-([N-[(benzyloxy)carbonyl]-L-leucyl]amino)-2-oxo-4-phenylbutanoic acid (pH and temperature not specified in the publication); 0.000009 mM for N-(4-amino-3,4-dioxo-1-phenylbutan-2-yl)-1-(1-benzothiophen-2-ylcarbonyl)piperidine-4-carboxamide (pH and temperature not specified in the publication); 0.00002 mM for N-[1-(4-bromophenyl)-4-(ethylamino)-3,4-dioxobutan-2-yl]-N2-[5-(1,2-dithiolan-3-yl)pentanoyl]-L-leucinamide (pH and temperature not specified in the publication); 0.000026 mM for acetyl-SSTTYIEELGKREVTIPPKYR-NH2 (pH and temperature not specified in the publication); 0.000027 mM for N-(4-amino-3,4-dioxo-1-phenylbutan-2-yl)-2-[(E)-2-[4-[(diethylamino)methyl]phenyl]ethenyl]benzamide (pH and temperature not specified in the publication); 0.00005 mM for 4-(4-bromophenyl)-3-([N-[5-(1,2-dithiolan-3-yl)pentanoyl]-L-leucyl]amino)-2-oxobutanoic acid (pH and temperature not specified in the publication); 0.000081 mM for 1-[(4-methylphenyl)sulfonyl]-N-(1-oxo-3-phenylpropan-2-yl)-D-prolinamide (pH and temperature not specified in the publication); 0.000093 mM for acetyl-TYIEELGKREVTIPPKYR-NH2 (pH and temperature not specified in the publication); 0.0002 mM for N2-[(benzyloxy)carbonyl]-N-[4-(ethylamino)-3,4-dioxo-1-phenylbutan-2-yl]-L-leucinamide (pH and temperature not specified in the publication); 0.0018 mM for ethyl 3-([N-[(benzyloxy)carbonyl]-L-leucyl]amino)-2-oxo-4-phenylbutanoate (pH and temperature not specified in the publication); 0.0024 mM for acetyl-DPMSSTYIEELGKREVT-betaAla-PPKYRELLA-NH2 (pH and temperature not specified in the publication); 0.01 mM for ethyl 4-(4-bromophenyl)-3-([N-[5-(1,2-dithiolan-3-yl)pentanoyl]-L-leucyl]amino)-2-oxobutanoate (IC50 above 0.01 mM, pH and temperature not specified in the publication); 0.017 mM for acetyl-DPMSSTYIEE-betaAla-GKREVTIPPKYRELLA-NH2 (pH and temperature not specified in the publication)